4-hydroxyisoleucine
Mus musculus, Comparative Toxicogenomics Database, MeSH C104672

4-hydroxyisoleucine results in decreased expression of protein:
- Adam17 (PMID 26527864)

4-hydroxyisoleucine results in increased expression of protein:
- Timp3 (PMID 26527864)

4-hydroxyisoleucine results in decreased expression of mRNA:
- Tnf (PMID 24432687)

4-hydroxyisoleucine results in decreased secretion of protein:
- Tnf (PMID 24432687)

Interactions in context:
- 4-hydroxyisoleucine inhibits the reaction [Lipopolysaccharides results in increased expression of ADAM17 mRNA] (PMID 33298044)
- 4-hydroxyisoleucine inhibits the reaction [Lipopolysaccharides results in increased expression of ADAM17 protein] (PMID 33298044)
- 4-hydroxyisoleucine inhibits the reaction [TNF protein results in decreased phosphorylation of AKT1 protein] (PMID 26887316)
- dorsomorphin inhibits the reaction [4-hydroxyisoleucine inhibits the reaction [TNF protein results in decreased phosphorylation of AKT1 protein]] (PMID 26887316)
- Wortmannin inhibits the reaction [4-hydroxyisoleucine inhibits the reaction [TNF protein results in decreased phosphorylation of AKT1 protein]] (PMID 26887316)
- 4-hydroxyisoleucine inhibits the reaction [Lipopolysaccharides results in increased secretion of CCL2 protein] (PMID 33298044)
- RHBDF2 affects the reaction [4-hydroxyisoleucine inhibits the reaction [Lipopolysaccharides results in increased secretion of CCL2 protein]] (PMID 33298044)
- 4-hydroxyisoleucine inhibits the reaction [Lipopolysaccharides results in decreased secretion of IL10 protein] (PMID 33298044)
- RHBDF2 affects the reaction [4-hydroxyisoleucine inhibits the reaction [Lipopolysaccharides results in decreased secretion of IL10 protein]] (PMID 33298044)
- 4-hydroxyisoleucine inhibits the reaction [Lipopolysaccharides results in increased secretion of IL6 protein] (PMID 33298044)
- RHBDF2 affects the reaction [4-hydroxyisoleucine inhibits the reaction [Lipopolysaccharides results in increased secretion of IL6 protein]] (PMID 33298044)
- 4-hydroxyisoleucine inhibits the reaction [TNF protein promotes the reaction [SOCS3 protein binds to INSR protein]] (PMID 26887316)
- 4-hydroxyisoleucine inhibits the reaction [TNF protein results in decreased phosphorylation of INSR protein] (PMID 26887316)
- 4-hydroxyisoleucine promotes the reaction [TNF protein promotes the reaction [IRS1 protein binds to INSR protein]] (PMID 26887316)
- 4-hydroxyisoleucine inhibits the reaction [TNF protein promotes the reaction [SOCS3 protein binds to IRS1 protein]] (PMID 26887316)
- 4-hydroxyisoleucine inhibits the reaction [TNF protein results in decreased phosphorylation of IRS1 protein] (PMID 26887316)
- 4-hydroxyisoleucine inhibits the reaction [Lipopolysaccharides results in increased expression of RHBDF2 mRNA] (PMID 33298044)
- 4-hydroxyisoleucine inhibits the reaction [Lipopolysaccharides results in increased expression of RHBDF2 protein] (PMID 33298044)
- RHBDF2 affects the reaction [4-hydroxyisoleucine inhibits the reaction [Lipopolysaccharides results in increased secretion of TNF protein]] (PMID 33298044)
- 4-hydroxyisoleucine inhibits the reaction [TNF protein results in decreased localization of SLC2A4 protein] (PMID 26887316)
- 4-hydroxyisoleucine inhibits the reaction [TNF protein results in increased expression of SOCS3 protein] (PMID 26887316)
- 4-hydroxyisoleucine inhibits the reaction [Lipopolysaccharides results in increased secretion of TNF protein] (PMID 33298044)

Effects on cell and tissue processes:
- 4-hydroxyisoleucine inhibits the reaction [[TNF protein results in decreased glucose import] which results in decreased uptake of Deoxyglucose], in Muscle Fibers, Skeletal, Cell Line (PMID 26887316)
- [4-hydroxyisoleucine results in increased glucose import] which results in increased uptake of Deoxyglucose, in Muscle Fibers, Skeletal, Cell Line (PMID 26887316)
- [4-hydroxyisoleucine results in decreased negative regulation of glucose import] which results in increased uptake of Deoxyglucose, in 3T3-L1 Cells, Adipocytes (PMID 24432687)
- 4-hydroxyisoleucine results in increased negative regulation of macrophage chemotaxis, in RAW 264.7 Cells (PMID 33298044)
- 4-hydroxyisoleucine affects regulation of macrophage activation, in RAW 264.7 Cells (PMID 33298044)
- RHBDF2 affects the reaction [4-hydroxyisoleucine affects regulation of macrophage activation], in RAW 264.7 Cells (PMID 33298044)
